MNXR110595: chlorobenzene,NADH:oxygen oxidoreductase (1,2-hydroxylating)

Reaction: NADH + H(+) + chlorobenzene + O2 = (1R,2R)-3-chlorocyclohexa-3,5-diene-1,2-diol + NAD(+)
Mass and charge balanced.
Compounds:
- NADH (MNXM10; chebi:57945), C21H27N7O14P2, charge -2, SMILES NC(=O)C1=CN([C@@H]2O[C@H](COP(=O)([O-])OP(=O)([O-])OC[C@H]3O[C@@H](N4C=NC5=C4N=CN=C5N)[C@H](O)[C@@H]3O)[C@@H](O)[C@H]2O)C=CC1
- H(+) (MNXM1; mnx:PROTON), H, charge 1, SMILES [H+]
- chlorobenzene (MNXM4523; chebi:28097), C6H5Cl, charge 0, SMILES ClC1=CC=CC=C1
- O2 (MNXM735438; chebi:15379), O2, charge 0, SMILES O=O
- (1R,2R)-3-chlorocyclohexa-3,5-diene-1,2-diol (MNXM5357; chebi:19981), C6H7ClO2, charge 0, SMILES O[C@@H]1C=CC=C(Cl)[C@@H]1O
- NAD(+) (MNXM8; chebi:57540), C21H26N7O14P2, charge -1, SMILES NC(=O)C1=CC=C[N+]([C@@H]2O[C@H](COP(=O)([O-])OP(=O)([O-])OC[C@H]3O[C@@H](N4C=NC5=C4N=CN=C5N)[C@H](O)[C@@H]3O)[C@@H](O)[C@H]2O)=C1
EC numbers: 1.14.12.-; 1.14.12.26 (chlorobenzene dioxygenase)

The same reaction in each source database:
- KEGG R06856 (chlorobenzene,NADH:oxygen oxidoreductase (1,2-hydroxylating)): Chlorobenzene + Oxygen + NADH + H+ <=> 3-Chloro-cis-1,2-dihydroxycyclohexa-3,5-diene + NAD+
- MetaCyc RXN-9858: chlorobenzene + dioxygen + NADH + H+ => (1R,2R)-3-chlorocyclohexa-3,5-diene-1,2-diol + NAD+
- Rhea 57512: chlorobenzene + NADH + O2 + H(+) = (1R,2R)-3-chlorocyclohexa-3,5-diene-1,2-diol + NAD(+)
- ModelSEED rxn04671 (R06856): NADH + O2 + H+ + Chlorobenzene = NAD + 3-Chloro-cis-1,2-dihydroxycyclohexa-3,5-diene
